Characterised fungal biosynthetic genes: verlamelin A (FunBGCs)

Organism: Lecanicillium sp. HF627

Genes, in cluster order
- vlmC (BAO73255.1; 580 aa, +): CoA ligase VlmC

References: PMID 24848421